Relations of Homo sapiens LINC02690 in Comparative Toxicogenomics Database, through Pathway Commons

LINC02690 is affected by gold molecular entity [PMID 34973136].